CSNK1A1L (Homo sapiens): relations recorded in HumanCyc
The pairs below are inferred automatically from reactions and complexes. Any citations are for those, not for the pair itself.

CSNK1A1L catalyses a step that follows the step catalysed by OGA [PMID 11788610].